probable transcriptional regulator (PA0032)

Organism: Pseudomonas aeruginosa PAO1
Location: Cytoplasmic
General function: regulation of transcription, DNA-templated
Specific function: sequence-specific DNA binding transcription factor activity

Gene Ontology
Function: sequence-specific DNA binding transcription factor activity
Process: regulation of transcription, DNA-templated